Class: enzyme

Members:
- sterol-C5-desaturase: SC5D (sterol-C5-desaturase)
- NAD(P) dependent 3-beta-hydroxysteroid dehydrogenase NSDHL: NSDHL (NAD(P) dependent 3-beta-hydroxysteroid dehydrogenase NSDHL)

Target family: Cholesterol biosynthesis pathway